Curated chemical-gene interactions, Comparative Toxicogenomics Database
Organism: Homo sapiens

The compound results in decreased activity of mRNA:
- MIR19A, MIR92A1 (PMID 29687521)

Interactions in context:
- [Chelating Agents binds to Copper] inhibits the reaction [SOD1 protein binds to the compound] (PMID 31162603)
- Glutathione promotes the reaction [SOD1 protein binds to the compound] (PMID 31162603)
- Hydrogen Peroxide inhibits the reaction [SOD1 protein binds to the compound] (PMID 31162603)
- [N,N,N',N'-tetrakis(2-pyridylmethyl)ethylenediamine binds to Zinc] inhibits the reaction [SOD1 protein binds to the compound] (PMID 31162603)
- SOD1 protein binds to the compound (PMID 31162603)

Effects on cell and tissue processes:
- [the compound results in decreased activity of MIR19A mRNA] which results in increased negative regulation of cell migration, in Myeloid Cells, Cell Line, Tumor (PMID 29687521)
- [the compound results in decreased activity of MIR92A1 mRNA] which results in increased negative regulation of cell migration, in Myeloid Cells, Cell Line, Tumor (PMID 29687521)
- [the compound results in decreased activity of MIR19A mRNA] which results in increased negative regulation of cell population proliferation, in Myeloid Cells, Cell Line, Tumor (PMID 29687521)
- [the compound results in decreased activity of MIR92A1 mRNA] which results in increased negative regulation of cell population proliferation, in Myeloid Cells, Cell Line, Tumor (PMID 29687521)
- [SOD1 protein binds to the compound] which results in increased regulation of DNA-templated transcription, in HeLa Cells (PMID 31162603)

Compound: Oligodeoxyribonucleotides (MeSH D009838)
